4alpha-methyl-5alpha-cholest-7-en-3beta-ol (Homo sapiens): relations recorded in HumanCyc
The pairs below are inferred automatically from reactions and complexes. Any citations are for those, not for the pair itself.

4alpha-methyl-5alpha-cholest-7-en-3beta-ol is used to produce 4alpha-methyllathosterone.